Organism: Pseudomonas aeruginosa PAO1
Location: Unknown
General function: protein maturation, nitrogen compound metabolic process
Specific function: nickel cation binding

Protein: urease accessory protein UreF (ureF, PA4892)